HSPA9
Type: protein
Organism: Homo sapiens
Identifier: P38646
Protein name: Stress-70 protein, mitochondrial

Curated causal relations that act on it:
TTK (Dual specificity protein kinase TTK) up-regulates HSPA9 by phosphorylation at Ser65 (IDLGTTNsCVAVMEG), Thr62 (VVGIDLGtTNSCVAV).
  Evidence (PMID 17573779; Homo sapiens): Mortalin binds to mps1, and is phosphorylated by mps1 on thr62 and ser65. The phosphorylated mortalin then super-activates mps1 in a feedback manner. Mps1-associated acceleration of centrosome duplication depends on the presence of mortalin and super-activation by the thr62/ser65 phosphorylated mortalin